Drug: Carbenicillin potassium (USAN)
KEGG drug D03387

## Properties
Formula: C17H17N2O6S. K
Exact mass: 416.0444
Mol weight: 416.49

## Efficacy
Antibacterial, Cell wall biosynthesis inhibitor

## Targets
penicillin binding protein

## Pathways of the targets
Peptidoglycan biosynthesis (ko00550)

## Interactions
Drug interaction

## Class
Antibacterial
DG01710  beta-Lactam antibiotic
DG01713  Penicillin skeleton group
DG01480  Penicillin
DG01780  Extended spectrum penicillin

## Classification
Anatomical Therapeutic Chemical (ATC) classification > J ANTIINFECTIVES FOR SYSTEMIC USE > J01 ANTIBACTERIALS FOR SYSTEMIC USE > J01C BETA-LACTAM ANTIBACTERIALS, PENICILLINS > J01CA Penicillins with extended spectrum > J01CA03 Carbenicillin
Drug groups > Antibacterial > DG01710  beta-Lactam antibiotic > DG01713  Penicillin skeleton group > DG01480  Penicillin > DG00519  Carbenicillin
Drug groups > Antibacterial > DG01780  Extended spectrum penicillin > DG00519  Carbenicillin
Antimicrobials > Antibacterials > Cell wall biosynthesis inhibitor, beta-lactam > Extended spectrum penicillin

## Comment
ATC code: J01CA03
Chemical structure group: DG00519

## Cross-references
CAS: 17230-86-3
PubChem: 17397533
LigandBox: D03387
NIKKAJI: J9.083B
